Organism: Staphylococcus aureus subsp. aureus USA300_TCH1516
Source: Abasy Atlas

Targets (23):
- dltA (USA300HOU_0893), D-alanine--D-alanyl carrier protein ligase
- Sauraur_010100010651, D-alanine transfer protein DltD
- Sauraur_010100010656, D-alanine--poly(phosphoribitol) ligase
- Sauraur_010100012374, urease accessory protein
- Sauraur_010100012354, urease accessory protein UreE
- Sauraur_010100012339, urease gamma subunit
- Sauraur_010100012359, urease accessory protein UreF
- Sauraur_010100012704, repressor of toxins Rot
- Sauraur_010100012349, urease alpha subunit
- Sauraur_010100010666, long-chain-fatty-acid--CoA ligase
- dltC (USA300HOU_0895), D-alanine--poly(phosphoribitol) ligase subunit 2
- Sauraur_010100010661, membrane bound O-acyl transferase MBOAT family protein
- ureB (USA300HOU_2270), urease subunit beta
- ureC (USA300HOU_2271), urease subunit alpha
- ureA (USA300HOU_2269), urease subunit gamma
- ureF (USA300HOU_2273), urease accessory protein UreF
- ureG (USA300HOU_2274), urease accessory protein UreG
- ureD (USA300HOU_2275), urease accessory protein UreD
- ureE (USA300HOU_2272), urease accessory protein UreE
- USA300HOU_0896, D-alanine transfer protein DltD
- USA300HOU_0894, D-alanine transfer protein DltB
- Sauraur_010100012344, urease beta subunit
- USA300HOU_1753, repressor of toxins Rot

Regulon: graR regulon
Regulator gene: USA300HOU_0680
